Relations of Homo sapiens RYK in INOH, through Pathway Commons
These relations were computed from reaction records, so a cited paper may support only one of the underlying steps. Where INOH names a whole class, such as kinases, every member is listed, tested or not.

RYK changes the state of AKT1 [PMID 13678960, 15996891, 16303314]; AKT2 [PMID 13678960, 15996891, 16303314]; AKT3 [PMID 13678960, 15996891, 16303314].
RYK controls phosphorylation of AKT1 [PMID 15996891, 16303314]; AKT2 [PMID 15996891, 16303314]; AKT3 [PMID 15996891, 16303314].